Organism: Mus musculus

Ligands in cell-cell communication lists:
- Vegfc (Vascular endothelial growth factor C): listed by Baccin 2020, Cain 2020, CellChatDB v2, CellTalkDB, ConnectomeDB2025, Ding 2016, NicheNet v1, OmniPath ligrecextra, Skelly 2018, Yuzwa 2016; VEGF signalling; secreted signaling; KEGG: mmu04370; inferred from the human pair; stimulation; GrowthFactor; secreted ligand; curators' verdict: correct; PMID 16633338, 8617204, 11332691, 12810700, 8612600, 9435229, 11181169, 20145116
- Vegfa (Vascular endothelial growth factor A, long form): listed by Baccin 2020, Cain 2020, CellChatDB v2, CellTalkDB, ConnectomeDB2025, Ding 2016, NicheNet v1, Skelly 2018, Yuzwa 2016; VEGF signalling; secreted signaling; KEGG: mmu04370; inferred from the human pair; Cytokine; secreted ligand; curators' verdict: correct; PMID 16633338, 9515816, 30952866, 15637071, 27834687, 8621427, 17318185
- Grem1 (Gremlin-1): listed by Baccin 2020, Cain 2020, ConnectomeDB2025, LIANA mouse consensus, NicheNet v1, OmniPath ligrecextra, Skelly 2018; inferred from the human pair; predicted; Cytokine; secreted ligand; curators' verdict: correct; PMID 20660291, 25810250, 27174917, 27894090
- Pdgfc (Platelet-derived growth factor C): listed by Baccin 2020, Cain 2020, Ding 2016, LIANA mouse consensus, NicheNet v1, OmniPath ligrecextra, Skelly 2018; stimulation; GrowthFactor; secreted ligand; curators' verdict: incorrect
- Vegfd (Vascular endothelial growth factor D): listed by CellChatDB v2, CellTalkDB, ConnectomeDB2025, Ding 2016, NicheNet v1, OmniPath ligrecextra, Yuzwa 2016; VEGF signalling; secreted signaling; KEGG: mmu04370; inferred from the human pair; stimulation; PMID 16633338, 11574540, 9435229, 16835467
- Col18a1 (Collagen alpha-1(XVIII) chain): listed by Baccin 2020, Cain 2020, ConnectomeDB2025, LIANA mouse consensus, NicheNet v1, Skelly 2018; inferred from the human pair; predicted; ecm ligand; curators' verdict: correct; PMID 12029087
- Sema6d (Semaphorin-6D): listed by Baccin 2020, Cain 2020, CellTalkDB, NicheNet v1, OmniPath ligrecextra, Skelly 2018; stimulation; membrane ligand; curators' verdict: irrelevant; PMID 14977921
- Timp3 (Metalloproteinase inhibitor 3): listed by Baccin 2020, Cain 2020, ConnectomeDB2025, LIANA mouse consensus, OmniPath ligrecextra, Skelly 2018; inferred from the human pair; ecm ligand; curators' verdict: correct; PMID 12652295
- Vtn (Vitronectin): listed by Cain 2020, LIANA mouse consensus, OmniPath ligrecextra, Skelly 2018; inhibition; PMID 32196115, 31677479
- Scube2 (Signal peptide, CUB and EGF-like domain-containing protein 2): listed by ConnectomeDB2025, LIANA mouse consensus; inferred from the human pair; PMID 27834687
- App (Amyloid-beta precursor protein): listed by NicheNet v1; predicted
- Bsg (Basigin): listed by ConnectomeDB2025; inferred from the human pair; PMID 25825981
- Cdh1 (Cadherin-1): listed by NicheNet v1; predicted
- Cdh5 (Cadherin-5): listed by NicheNet v1; predicted
- Cxcl15 (C-X-C motif chemokine 15): listed by Cain 2020
- D3Z556: listed by OmniPath ligrecextra; PMID 12029087, 12682293
- Dcn (Decorin): listed by ConnectomeDB2025; inferred from the human pair; PMID 21659473
- Hspg2 (Basement membrane-specific heparan sulfate proteoglycan core protein): listed by NicheNet v1; predicted
- Nrp1 (Neuropilin-1): listed by OmniPath ligrecextra; stimulation; PMID 17222790, 11333271, 16763549, 32274611, 33787218, 32995772, 17145710, 19857463, 23639442, 26037503, 11948691
- Nrp2 (Neuropilin-2): listed by OmniPath ligrecextra; stimulation
- Pgf (Placenta growth factor): listed by NicheNet v1; predicted
- Pik3cb (Phosphatidylinositol 4,5-bisphosphate 3-kinase catalytic subunit beta isoform): listed by NicheNet v1; predicted
- Ptn (Pleiotrophin): listed by ConnectomeDB2025; inferred from the human pair; PMID 32681389

Receptor: Kdr
Protein name: Vascular endothelial growth factor receptor 2